A KEGG reference pathway (all organisms)

Interactions and regulation:
  Key: -> activation, -| inhibition, => induced expression, =| repressed expression, --- binding, -+- dissociation, ..> indirect effect, -/- lost interaction, ... state change.
  DCHS1_2 -> the complex of WWC1 + NF2 + FRMD1/FRMD6 (indirect effect)
  RASSF1 -> STK3
  STK3 -> LATS1_2; MOB1 (phosphorylation)
  LATS1_2 -| YAP1/WWTR1 (phosphorylation)
  RASSF6 -| STK3
  FAT4 -> the complex of WWC1 + NF2 + FRMD1/FRMD6 (indirect effect)
  CSNK1E -> the complex of WWC1 + NF2 + FRMD1/FRMD6 (indirect effect)
  WWC1 -> the complex of SAV1 + STK3 (indirect effect)
  RASSF2_4 -| STK3
  LATS1_2 -| YAP1 (phosphorylation)
  AJUBA -| SAV1; LATS1_2
  YAP1/WWTR1 --- TEAD
  DCHS1_2 -> the complex of WWC1 + NF2 + EX (indirect effect)
  FAT4 -> the complex of WWC1 + NF2 + EX (indirect effect)
  CSNK1E -> the complex of WWC1 + NF2 + EX (indirect effect)
  WWC1 -> the complex of SAV1 + STK3 (indirect effect)
  YAP1 --- TEAD
  LATS1_2 -| YAP1
  CDC15 -> DBF2; MOB1 (phosphorylation)
  CDC15 --- NUD1
  PAK1 -> TEAD (indirect effect)

Orthologs on the map:
  casein kinase 1 (CSNK1, CKI, K02218) [EC 2.7.11.1]: budding yeast YCK1, YCK2
  p21-activated kinase 1 (PAK1, K04409) [EC 2.7.11.1]: human PAK1; budding yeast STE20
  serine/threonine kinase 3 (STK3, MST2, K04412): human STK3
  cell division control protein CDC15 (CDC15, K06683) [EC 2.7.11.1]: budding yeast CDC15
  cell cycle protein kinase DBF2 (DBF2, K06684) [EC 2.7.11.-]: budding yeast DBF2
  MOB kinase activator 1 (MOB1, Mats, K06685): human MOB1A, MOB1B; budding yeast MOB1
  serine/threonine-protein kinase LATS1/2 (LATS1_2, Wts, K08791) [EC 2.7.11.1]: human LATS2, LATS1
  casein kinase 1, epsilon (CSNK1E, K08960) [EC 2.7.11.1]: human TPTEP2-CSNK1E, CSNK1E
  transcriptional enhancer factor (TEAD, K09448): human TEAD1, TEAD4, TEAD3, TEAD2; budding yeast TEC1
  Ras association domain-containing protein 1 (RASSF1, K09850): human RASSF1
  Ras association domain-containing protein 2/4 (RASSF2_4, K09851): human RASSF4, RASSF2
  Ras association domain-containing protein 6 (RASSF6, K09854): human RASSF6
  protocadherin-16/23 (DCHS1_2, PCDH16_23, K16507): human DCHS2, DCHS1
  protocadherin Fat 4 (FAT4, K16669): human FAT4
  LIM domain-containing protein (AJUBA, LIMD1, K16682): human WTIP, AJUBA, LIMD1
  protein expanded (EX, K16683)
  merlin (NF2, K16684): human NF2
  protein KIBRA (WWC1, K16685): human WWC1
  scaffold protein salvador (SAV1, Sav, K16686): human SAV1
  transcriptional coactivator YAP1 (YAP1, Yki, K16687): human YAP1
  WW domain-containing transcription regulator protein 1 (WWTR1, TAZ, K16820): human WWTR1
  FERM domain-containing protein 1 (FRMD1, K16821): human FRMD1
  FERM domain-containing protein 6 (FRMD6, K16822): human FRMD6
  Mats homologue (K20236)
  protein NUD1 (NUD1, K20237): budding yeast NUD1

Name of this pathway: Hippo signaling pathway - multiple species
KEGG reference pathway map04392
Class: Environmental Information Processing > Signal transduction

Hippo signaling pathways control diverse aspects of cell proliferation, survival, and morphogenesis in eukaryotes. The core organization of these networks is conserved over a billion years of evolution, with related forms described in animals and fungi. In Drosophila and mammals, Hippo/MST co-operate with Mats/Mob1 and Salvador/WW45 to activate Warts/LATS, which negatively regulates Yorkie/YAP. Yorkie/YAP interact with Scalloped/TEAD to promote gene transcriptions and control organ size through the balance between cell proliferation and apoptosis. In C. elegans, WTS-1 YAP-1 EGL-44 axis is conserved and regulates thermotolerance and healthy lifespan. In S. cerevisiae, the LATS-related Dbf2 or Dbf20 kinase in complex with Mob1 controls mitotic exit and cytokinesis, and the Hippo/MST family of kinases, STE-20, modulates Tec1, the putative yeast TEAD ortholog.

Related pathways:
  MAPK signaling pathway - yeast (map04011)
  Cell cycle - yeast (map04111)
  Hippo signaling pathway (map04390)
  Hippo signaling pathway - fly (map04391)

Cross-references:
  GO: 0035329

References:
  Hilman D and Gat U. The evolutionary history of YAP and the hippo/YAP pathway. Mol Biol Evol 28:2403-17 (2011) doi:10.1093/molbev/msr065
  Varelas X. The Hippo pathway effectors TAZ and YAP in development, homeostasis and disease. Development 141:1614-26 (2014) doi:10.1242/dev.102376
  Zhao B et al. The Hippo pathway in organ size control, tissue regeneration and stem cell self-renewal. Nat Cell Biol 13:877-83 (2011) doi:10.1038/ncb2303
  Halder G and Johnson RL. Hippo signaling: growth control and beyond. Development 138:9-22 (2011) doi:10.1242/dev.045500
  Pan D. The hippo signaling pathway in development and cancer. Dev Cell 19:491-505 (2010) doi:10.1016/j.devcel.2010.09.011
  Zhao B et al. The Hippo-YAP pathway in organ size control and tumorigenesis: an updated version. Genes Dev 24:862-74 (2010) doi:10.1101/gad.1909210
  Fausti F et al. Hippo and rassf1a Pathways: A Growing Affair. Mol Biol Int 2012:307628 (2012) doi:10.1155/2012/307628
  Gogl G et al. The Structure of an NDR/LATS Kinase-Mob Complex Reveals a Novel Kinase-Coactivator System and Substrate Docking Mechanism. PLoS Biol 13:e1002146 (2015) doi:10.1371/journal.pbio.1002146
  Iwasa H et al. Yes-associated protein homolog, YAP-1, is involved in the thermotolerance and aging in the nematode Caenorhabditis elegans. Exp Cell Res 319:931-45 (2013) doi:10.1016/j.yexcr.2013.01.020
  Yang Z and Hata Y. What is the Hippo pathway? Is the Hippo pathway conserved in Caenorhabditis elegans? J Biochem 154:207-9 (2013) doi:10.1093/jb/mvt060
  Hotz M and Barral Y. The Mitotic Exit Network: new turns on old pathways. Trends Cell Biol 24:145-52 (2014) doi:10.1016/j.tcb.2013.09.010
  Rock JM et al. Activation of the yeast Hippo pathway by phosphorylation-dependent assembly of signaling complexes. Science 340:871-5 (2013) doi:10.1126/science.1235822
  Hergovich A and Hemmings BA. Hippo signalling in the G2/M cell cycle phase: lessons learned from the yeast MEN and SIN pathways. Semin Cell Dev Biol 23:794-802 (2012) doi:10.1016/j.semcdb.2012.04.001
  Wang Y et al. Sumoylation of transcription factor Tec1 regulates signaling of mitogen-activated protein kinase pathways in yeast. PLoS One 4:e7456 (2009) doi:10.1371/journal.pone.0007456
  PubMed ids linked to this entry: 19826484, 20439427, 20951342, 21138973, 21415026, 21808241, 22525225, 22830020, 23396260, 23579499, 23843471, 24594661, 24715453, 25966461
